Ortholog: O7-antigen biosynthesis mannosyltransferase
KEGG ortholog K23199
Symbol: wbbC

## Pathways
O-Antigen repeat unit biosynthesis (map00542)
